V2-17: pathway-derived functional interactions
Reactome functional interaction network. Organism: Homo sapiens.

V2-17 acts on [catalysis, same complex, shared input] VAV1, VAV2, VAV3.
V2-17 acts on [catalysis] BTK, C2, C4A, C4B, GAB2, GRAP2, GRB2, ITK, LAT, LAT2, LCP2, PRKCQ, RAC1, SHC1, SOS1, TEC.
V2-17 acts on and is acted on by [activation, catalysis, same complex, shared input] C1QA, C1QB, C1QC.
V2-17 acts on and is acted on by [catalysis, same complex, shared input] CD247, CD3G, FCGR1A, FCGR2A, FCGR3A, IGHG1, IGHG2, IGHG3, IGHG4, IGHV, IGHV1-2, IGHV1-46, IGHV1-69, IGHV2-5, IGHV2-70, IGHV3-11, IGHV3-13, IGHV3-23, IGHV3-30, IGHV3-33, IGHV3-48, IGHV3-53, IGHV3-7, IGHV3-9, IGHV4-34, IGHV4-39, IGHV4-59, IGHV7-81, IGLC1, IGLC2, IGLC3, IGLC6, IGLC7, PLCG1, PLCG2, SYK.
V2-17 acts on and is acted on by [catalysis, shared input] IGKC, IGKV1-12, IGKV1-16, IGKV1-17, IGKV1-33, IGKV1-39, IGKV1-5, IGKV1D-12, IGKV1D-16, IGKV2-29, IGKV2-30, IGKV2D-28, IGKV2D-30, IGKV2D-40, IGKV3-11, IGKV3-15, IGKV3-20, IGKV3D-20, IGKV4-1, IGKV5-2, IGLV, IGLV1-40, IGLV1-44, IGLV1-47, IGLV1-51, IGLV2-11, IGLV2-14, IGLV2-23, IGLV2-8, IGLV3-1, IGLV3-19, IGLV3-21, IGLV3-25, IGLV3-27, IGLV6-57, IGLV7-43, V1-11, V1-13, V1-16, V1-20, V1-3, V1-5, V1-7, V1-9, V2-11, V2-15, V2-19, V2-8, V3-2, V3-3, V3-4, V4-1, V4-2, V4-6, V5-1, V5-4, V5-6.
V2-17 is acted on by [activation] CRP.
V2-17 is acted on by [catalysis, same complex] LYN.
V2-17 is acted on by [catalysis] FGR, FYN, HCK, SRC, YES1.
V2-17 is functionally linked, without direction, to [same complex, shared input] CRK, DOCK1, ELMO1, ELMO2, FCAMR, FCER1A, FCER1G, FCGR2B, MS4A2, PIK3CA, PIK3CB, PIK3R1, PIK3R2, SERPING1.
V2-17 is functionally linked, without direction, to [same complex] AMBP, C1R, C1S, IGHA1, IGHA2, IGHE, JCHAIN.
V2-17 is functionally linked, without direction, to [shared input] ACTR2, ACTR3, ARPC1A, ARPC1B, ARPC2, ARPC3, ARPC4, ARPC5, MYH2, MYO1C.